Data on one enzyme class from the literature (BRENDA)
Reaction: (R)-mandelate + NAD+ = phenylglyoxylate + NADH + H+

Natural substrates and products:
- (R)-mandelate + NAD+ -> phenylglyoxylate + NADH + H+ (first enzyme of the mandelate pathway in the yeast Rhodotorula graminis); Rhodotorula graminis [Baker 1992]
- phenylglyoxylate + NADH + H+ -> (R)-mandelate + NAD+; Enterococcus faecium [Furukawa 2017]
- phenylglyoxylate + NADH + H+ <=> (R)-mandelate + NAD+; Schleiferilactobacillus harbinensis [Tang 2018]

Substrates and products:
- D-2-chloromandelic acid and L-mandelic acid are poor substrates, while L-2-chloromandelic acid and L-lactic acid are no substrates for enzyme LhDMDH; Schleiferilactobacillus harbinensis [Tang 2018]
- the enzyme exhibits broad substrate specificity toward bulky hydrophobic 2-ketoacids, preferring C3-branched substrates; Enterococcus faecium [Furukawa 2017]
- (R)-mandelate + NAD+ -> phenylglyoxylate + NADH + H+ (the enzyme transfers the pro-R hydrogen atom from NADH during the reduction of phenylglyoxylate); Rhodotorula graminis [Baker 1992]
- (R)-mandelate + NAD+ <=> phenylglyoxylate + NADH + H+; Schleiferilactobacillus harbinensis [Tang 2018]
- (R)-mandelate + NAD+ <=> phenylglyoxylate + NADH + H+ (equilibrium constant is 1.59 x 10(-11) M, pH 9.2); Rhodotorula graminis, Rhodotorula graminis KGX 39 [Baker 1989]
- 2-oxocaproate + NADH + H+ -> ? + NAD+; Enterococcus faecium [Furukawa 2017]
- 2-oxoisovalerate + NADH + H+ -> ? + NAD+; Enterococcus faecium [Furukawa 2017]
- 2-oxopantoate + NADH + H+ -> ? + NAD+; Enterococcus faecium [Furukawa 2017]
- anilino(oxo)acetate + NADH + H+ -> anilino(hydroxy)acetate + NAD+ (AOA); Enterococcus faecium [Furukawa 2017]
- phenylglyoxylate + NADH + H+ -> (R)-mandelate + NAD+ (i.e. benzoylformate); Enterococcus faecium [Furukawa 2017]
- phenylpyruvate + NADH + H+ -> ? + NAD+; Enterococcus faecium [Furukawa 2017]

Cofactors:
- no activity is detected with NADP+ as cofactor; Schleiferilactobacillus harbinensis [Tang 2018]
- NAD+; Schleiferilactobacillus harbinensis [Tang 2018]
- NAD+ (no activity with NADP+, 2,6-dichloroindophenol or 2,6-dichloroindophenol plus N-methylphenazonium methosulfate as electron acceptors); Rhodotorula graminis [Baker 1989]
- NADH; Schleiferilactobacillus harbinensis [Tang 2018]
- NADH (the N-terminal domain forms many more hydrogen bonds with NADH than the C-terminal domain in the binary complex, and moves together with the bound NADH molecule in the shear motion, these intermolecular hydrogen bonds are retained); Enterococcus faecium [Furukawa 2017]

Metals and ions:
- neither stimulated nor inhibited by 1 mM concentrations of NaCl, Na2SO4, KCl, MgCl2, NH4Cl, CaCl2, ZnCl2, CoCl2, FeCl3, KH2PO4, NaH2PO4, MnSO4, MnCl2, or CuSO4; Rhodotorula graminis [Baker 1989]

Inhibitors (-):
- neither stimulated nor inhibited by 1 mM concentrations of NaCl, Na2SO4, KCl, MgCl2, NH4Cl, CaCl2, ZnCl2, CoCl2, FeCl3, KH2PO4, NaH2PO4, MnSO4, MnCl2 or CuSO4. Not inhibited by the following metal-chelating agents each at 1 mM: EDTA, diethyldithiocarbamic acid, bathophenanthroline disulfonic acid, dihydroxybenzene disulfonic acid, pyrazole, 8-hydroxyquinoline or 2,2'-dipyridyl. Little or no inhibition of enzyme activity by 10 mM iodoacetate, 10 mM iodoacetamide, 6.65 mM 5,5'-dithiobis(2-nitrobenzoic acid) or 5 mM 4-chloromercuribenzoate, even after a 6 h preincubation at 27°C. Neither inhibited nor stimulated by 1 mM concentrations of benzaldehyde, benzoate, succinate, glucose, ATP/Mg2+, ADP/Mg2+ or acetyl-CoA; Rhodotorula graminis [Baker 1989]
- (2R)-[(bromoacetyl)oxy]mandelic acid (8 mM, greater than 95% inactivation after 2 h at 27°C. Inactivation is a pseudo-first-order process. D-Mandelate protects against inactivation. The inhibitor is covalently bound); Rhodotorula graminis [Baker 1992]
- (R)-mandelate (substrate inhibition); Schleiferilactobacillus harbinensis [Tang 2018]
- (S)-Mandelate (competitive); Rhodotorula graminis [Baker 1989]
- 2-hydroxy-2-(4-hydroxyphenyl)propanoate (5 mM, 44.2% inhibition); Rhodotorula graminis [Baker 1989]
- 2-hydroxy-3-methylbutanoate (10 mM, 31.9% inhibition); Rhodotorula graminis [Baker 1989]
- 2-Hydroxy-4-methylpentanoate (1 mM, 55.1% inhibition); Rhodotorula graminis [Baker 1989]
- 2-hydroxyhexanoate (1 mM, 63.8% inhibition); Rhodotorula graminis [Baker 1989]
- 2-hydroxypentanoate (10 mM, 67.4% inhibition); Rhodotorula graminis [Baker 1989]
- 2-oxo-3-methylbutanoate (10 mM, 43.1% inhibition); Rhodotorula graminis [Baker 1989]
- 2-oxo-3-methylpentanoate (5 mM, 54.1% inhibition); Rhodotorula graminis [Baker 1989]
- 2-oxo-4-methylpentanoate (1 mM, 40.4% inhibition); Rhodotorula graminis [Baker 1989]
- 2-oxoglutarate (10 mM, 77.1% inhibition); Rhodotorula graminis [Baker 1989]
- 2-Oxohexanoate (10 mM, 44.1% inhibition); Rhodotorula graminis [Baker 1989]
- 2-oxooctanoate (2.5 mM, 28.5% inhibition); Rhodotorula graminis [Baker 1989]
- 2-oxopentanoate (10 mM, 44.1% inhibition); Rhodotorula graminis [Baker 1989]
- D-lactate (10 mM, 17.4% inhibition); Rhodotorula graminis [Baker 1989]
- N-ethylmaleimide (10 mM, strong inhibition); Rhodotorula graminis [Baker 1989]
- oxalate (10 mM, 63.1% inhibition); Rhodotorula graminis [Baker 1989]
- oxaloacetate (10 mM, 38.5% inhibition); Rhodotorula graminis [Baker 1989]
- oxamate (10 mM,% inhibition); Rhodotorula graminis [Baker 1989]
- phenyl 2-hydroxypropanoate (10 mM, 47.1% inhibition); Rhodotorula graminis [Baker 1989]
- pyruvate (10 mM, 17.4% inhibition); Rhodotorula graminis [Baker 1989]

Ki:
- 2.4 mM for (2R)-[(bromoacetyl)oxy]mandelic acid (pH 5.9, temperature not specified in the publication); Rhodotorula graminis [Baker 1992]
- 26.4 mM for (R)-mandelate (recombinant enzyme, pH 9.5, 30°C); Schleiferilactobacillus harbinensis [Tang 2018]
- 8.2 mM for (S)-Mandelate (pH 9.5, 27°C); Rhodotorula graminis [Baker 1989]

KM:
- at all pH values tested, the apparent Km-values for NADH and phenylglyoxylate are significantly lower than for NAD+ and (R)-mandelate; Rhodotorula graminis [Baker 1989]
- 0.026 mM for NADH (pH 9.5, 27°C); Rhodotorula graminis [Baker 1989]
- 0.036 mM for NADH (pH 7.0, 27°C); Rhodotorula graminis [Baker 1989]
- 0.038 mM for NADH (pH 5.9, 27°C); Rhodotorula graminis [Baker 1989]
- 0.0455 mM for phenylglyoxylate (pH 7.0, 27°C); Rhodotorula graminis [Baker 1989]
- 0.0515 mM for phenylglyoxylate (pH 5.9, 27°C); Rhodotorula graminis [Baker 1989]
- 0.0707 mM for phenylglyoxylate (pH 9.5, 27°C); Rhodotorula graminis [Baker 1989]
- 0.0775 mM for NAD+ (pH 9.5, 27°C); Rhodotorula graminis [Baker 1989]
- 0.309 mM for NAD+ (pH 7.0, 27°C); Rhodotorula graminis [Baker 1989]
- 0.325 mM for (R)-mandelate (pH 9.5, 27°C); Rhodotorula graminis [Baker 1989]
- 0.4 mM for NAD+ (recombinant enzyme, pH 9.5, 30°C); Schleiferilactobacillus harbinensis [Tang 2018]
- 1.05 mM for (R)-mandelate (recombinant enzyme, pH 9.5, 30°C); Schleiferilactobacillus harbinensis [Tang 2018]
- 3.05 mM for (R)-mandelate (pH 7.0, 27°C); Rhodotorula graminis [Baker 1989]

kcat:
- 29.05 s-1 for NAD+ (recombinant enzyme, pH 9.5, 30°C); Schleiferilactobacillus harbinensis [Tang 2018]
- 30.28 s-1 for (R)-mandelate (recombinant enzyme, pH 9.5, 30°C); Schleiferilactobacillus harbinensis [Tang 2018]

kcat/KM:
- 28.84 mM-1 s-1 for (R)-mandelate (recombinant enzyme, pH 9.5, 30°C); Schleiferilactobacillus harbinensis [Tang 2018]
- 726.25 mM-1 s-1 for NAD+ (recombinant enzyme, pH 9.5, 30°C); Schleiferilactobacillus harbinensis [Tang 2018]

Specific activity:
- 1200 µmol/min/mg (recombinant enzyme, substrate (R)-mandelate, pH 9.5, 30°C); Schleiferilactobacillus harbinensis [Tang 2018]
- 67.6 µmol/min/mg (pH 9.5, 27°C, substrate: (R)-mandelate, purified enzyme); Rhodotorula graminis [Baker 1989]

Function:
- enzyme D-ManDH2 forms many hydrogen bonds with the 2-ketoacid moiety of AOA in the ternary complex structure, involving Asn105, Lys187, Asn191, Asn195 and Ser260, substrate binding structures in binary and tertiary complexes, structure and structure-function analysis, overview. The substrate binding induces a shear motion of the N-terminal domain along the C-terminal domain, following the hinge motion induced by the NADH binding, and allows the bound NADH molecule to form favorable interactions with a 2-oxoacid substrate. D-ManDH possesses a sufficiently wide pocket that accommodates the C3 branched side chains of substrates like KPR, but unlike the pocket of KPR, the pocket of D-ManDH comprises an entirely hydrophobic surface and an expanded space, in which the AOA benzene is accommodated. The expanded space mostly comprises a mobile loop structure, which likely modulates the shape and size of the space depending on the substrate. D-ManDH2 undergoes the opening and closing motion in the entrance area of the substrate binding pocket, which comprises mostly Met128, Thr130 and Ile254, between the binary and ternary complexes. Lys187 is actually the acid/base catalyst of the enzyme; Enterococcus faecium [Furukawa 2017]
- evolution (the enzyme belongs to a ketopantoate reductase (KPR)-related D-2-hydroxyacid dehydrogenase family); Enterococcus faecium [Furukawa 2017]

Variants:
- by coculturing two Escherichia coli strains expressing LhDMDH and lactate dehydrogenase (LDH) from Lactobacillus casei, LcLDH, a system for the efficient synthesis of phenylglyoxylic acid (PGA) is developed, achieving a 60% theoretical yield and 99% purity without adding coenzyme or cosubstrate. Implementation of a promising strategy for the chiral resolution of racemic mandelic acid and the biosynthesis of PGA. Whole cell catalysis is a preferred option to eliminate the influence of low thermostability of enzyme LhDMDH in the biosynthesis of PGA; Schleiferilactobacillus harbinensis [Tang 2018]

Subunits:
- x * 38000, recombinant His-tagged enzyme, SDS-PAGE; Schleiferilactobacillus harbinensis [Tang 2018]
- dimer (2 * 38000, SDS-PAGE); Rhodotorula graminis [Baker 1989]
- homodimer (D-ManDH2 constitutively forms a dimeric structure. Each of the two subunits binds the NADH and AOA molecules between the N-terminal (residues 1-176) and C-terminal (residues 180-311). The intersubunit contact is formed between the two C-terminal domains of the dimer on the opposite side of NADH and AOA, and exhibits no significant structural change among the three D-ManDH2 structures. The N-terminal domain exhibits a shear motion along the C-terminal domain between the binary and ternary complex structures, following the domain closure through the hinge motion between the apo and binary complex structures. Residue Asn105 forms hydrogen bonds with both the nicotinamide-ribose of NADH and the carbonyl oxygen of AOA in the ternary complex structure, suggesting that this residue promotes the shear motion of the N-terminal domain); Enterococcus faecium [Furukawa 2017]

Molecular weight:
- 38000 Da (2 * 38000, SDS-PAGE); Rhodotorula graminis [Baker 1989]
- 77000 Da (gel filtration); Rhodotorula graminis [Baker 1989]

pH optimum:
- D-ManDH2 only shows gradually decreasing Vmax/Km values in the 2-oxoacid reduction with increasing pH, without a marked change in substrate preference; Enterococcus faecium [Furukawa 2017]
- 4.5-7 (dependent on substrate, overview); Enterococcus faecium [Furukawa 2017]
- 5.9 (assay at); Rhodotorula graminis [Baker 1992]
- 5.9 (reduction of phenylglyoxylate); Rhodotorula graminis [Baker 1989]
- 9.5 (oxidation of R-mandelate); Rhodotorula graminis [Baker 1989]
- 9.5 (recombinant enzyme, oxidation of D-mandelic acid); Schleiferilactobacillus harbinensis [Tang 2018]

Temperature optimum:
- 30 °C (assay at); Enterococcus faecium [Furukawa 2017]
- 30 °C (recombinant enzyme); Schleiferilactobacillus harbinensis [Tang 2018]

Temperature range:
- 20-40 °C (over 50% of maximal activity within this range, profile overview); Schleiferilactobacillus harbinensis [Tang 2018]

pI:
- 5.9 (isoelectric focusing); Rhodotorula graminis [Baker 1989]

pH stability:
- 10.5 (purified recombinant enzyme, 1 h at 0°C, completely stable at); Schleiferilactobacillus harbinensis [Tang 2018]
- 7.5 (purified recombinant enzyme, 1 h at 0°C, 20% activity remaining); Schleiferilactobacillus harbinensis [Tang 2018]
- 8.5 (purified recombinant enzyme, 1 h at 0°C, 40% activity remaining); Schleiferilactobacillus harbinensis [Tang 2018]
- 9 (purified recombinant enzyme, 1 h at 0°C, 70% activity remaining); Schleiferilactobacillus harbinensis [Tang 2018]

Thermal stability:
- 30 °C (purified recombinant enzyme, residual activity of LhDMDH is less than 50% after being incubated at 30°C for 1 h); Schleiferilactobacillus harbinensis [Tang 2018]

Crystal structure:
- purified enzyme in complex with substrates NADH and anilino(oxo)acetate (AOA), hanging-drop vapor diffusion method, mixing of 10 mg/ml protein in 5 mM sodium MOPS, pH 7.5, 2 mM NADH, and 20 mM AOA with reservoir solution containing 0.1 M cacodylate-Na, pH 5.0, 0.17 M ammonium sulfate, and 22.5% PEG 8000, in a 1:1 ratio, at 25°C, X-ray diffraction structure determination and analysis at 2.4 A resolution, molecular replacement using the crystal structure of unliganded D-ManDH2 (PDB ID 3WFI) as a search model, modeling. The ternary complex of D-ManDH2 forms a 2fold symmetric homodimer in a crystallographic asymmetric unit, as in the cases of the apo and binary complex structures; Enterococcus faecium [Furukawa 2017]
- the enzyme is crystallized in three different forms using the hanging drop vapour diffusion method at 15-20°C. Type I crystals belong to space group P222(1), P22(1)2(1) or P2(1)2(1)2(1) with a = 100.3 A, b = 117.4 A, c = 80.4 A and are likely to contain a dimer in the crystallographic asymmetric unit; Rhodotorula graminis [Basak 1993]

Cloning:
- gene cloning, DNA and amino acid sequence determination and analysis, recombinant expression of His-tagged enzyme in Escherichia coli strain BL21, coexpression with LDH from Lactobacillus casei increasing the phenylglyoxylate yield; Schleiferilactobacillus harbinensis [Tang 2018]
- recombinant enzyme expression in Escherichia coli strain BL21-Gold (DE3) pLysS; Enterococcus faecium [Furukawa 2017]

Purification:
- recombinant enzyme from Escherichia coli strain BL21-Gold (DE3) pLysS by ammonium sulfate fractionation, hydrophobic interaction chromatography, and anion exchange chromatography; Enterococcus faecium [Furukawa 2017]
- recombinant His-tagged enzyme from Escherichia coli strain BL21 by nickel affinity chromatography; Schleiferilactobacillus harbinensis [Tang 2018]

Application:
- synthesis (D-mandelate dehydrogenase (DMDH) has the potential to convert D-mandelic acid to phenylglyoxylic acid (PGA), which is a key building block in the field of chemical synthesis and is widely used to synthesize pharmaceutical intermediates or food additives. Development of an alternative strategy for the chiral resolution of racemic mandelic acid and the biosynthesis of PGA); Schleiferilactobacillus harbinensis [Tang 2018]

Enzyme: EC 1.1.1.379: (R)-mandelate dehydrogenase.
Class: Oxidoreductases > Acting on the CH-OH group of donors > With NAD+ or NADP+ as acceptor
Synonyms: D(-)-mandelate dehydrogenase, D-mandelate dehydrogenase, D-ManDH, D-ManDH2, DMDH, LhDMDH, ManDH2, NAD+-dependent D-mandelate dehydrogenase, NAD-dependent D-mandelate dehydrogenase
Protein:
- Enterococcus faecium [Furukawa 2017]
- A0A5P8Q188; Schleiferilactobacillus harbinensis [Tang 2018]
- dmdh (Q7LLW9); Rhodotorula graminis, Rhodotorula graminis KGX 39 [Baker 1992, Basak 1993, Baker 1989]
Names used:
- D(-)-mandelate dehydrogenase; Rhodotorula graminis [Baker 1992, Baker 1989]
- D-mandelate dehydrogenase; Enterococcus faecium, Schleiferilactobacillus harbinensis [Furukawa 2017, Tang 2018]
- D-ManDH; Enterococcus faecium [Furukawa 2017]
- D-ManDH2; Enterococcus faecium [Furukawa 2017]
- DMDH; Schleiferilactobacillus harbinensis [Tang 2018]
- LhDMDH; Schleiferilactobacillus harbinensis [Tang 2018]
- NAD+-dependent D-mandelate dehydrogenase; Schleiferilactobacillus harbinensis [Tang 2018]
- NAD-dependent D-mandelate dehydrogenase; Enterococcus faecium [Furukawa 2017]

References:
[Baker 1992] Baker, D.P.; Kleanthous, C.; Keen, J.N.; Weinhold, E.; Fewson, C.A. Mechanistic and active-site studies on D(-)-mandelate dehydrogenase from Rhodotorula graminis (1992), Biochem. J., 281 (Pt 1), 211-218.
[Basak 1993] Basak, A.K.; Baker, D.P.; Fewson, C.A.; Stuart, D.I. Preliminary crystallographic study of D(-)-mandelate dehydrogenase from Rhodotorula graminis (1993), J. Mol. Biol., 233, 781-783.
[Baker 1989] Baker, D.P.; Fewson, C.A. Purification and characterization of D(-)-mandelate dehydrogenase from Rhodotorula graminis (1989), Microbiology, 135, 2035-2044.
[Furukawa 2017] Furukawa, N.; Miyanaga, A.; Nakajima, M.; Taguchi, H. The ternary complex structure of D-mandelate dehydrogenase with NADH and anilino(oxo)acetate (2017), Biochem. Biophys. Res. Commun., 486, 665-670 .
[Tang 2018] Tang, C.D.; Shi, H.L.; Xu, J.H.; Jiao, Z.J.; Liu, F.; Ding, P.J.; Shi, H.F.; Yao, L.G.; Kan, Y.C. Biosynthesis of phenylglyoxylic acid by LhDMDH, a novel D-mandelate dehydrogenase with high catalytic activity (2018), J. Agric. Food Chem., 66, 2805-2811 .